Organism: Bacillus subtilis 168
Source: SubtiWiki

Genes in order:
1. pksC (BSU_17100): bacillaene synthase trans-acting acyltransferase
2. pksD (BSU_17110): unknown
3. pksE (BSU_17120): unknown
4. acpK (BSU_17130): acyl carrier protein
5. pksF (BSU_17140): unknown
6. pksG (BSU_17150): hydroxymethylglutaryl CoA synthase
7. pksH (BSU_17160): unknown
8. pksI (BSU_17170): unknown
9. pksJ (BSU_17180): polyketide synthase
10. pksL (BSU_17190): polyketide synthase of type I
11. pksM (BSU_17200): polyketide synthase
12. pksN (BSU_17210): polyketide synthase of type I
13. pksR (BSU_17220): polyketide synthase

Repressed by: abrB
Activated by: codY

Operon: pksC to pksR operon
